TMEM265 (Homo sapiens): relations recorded in Comparative Toxicogenomics Database

TMEM265 is affected by N(alpha)-methyl-L-tryptophan [PMID 31054353]; cadmium atom [PMID 35301059]; dicrotophos [PMID 28302478]; urethane [PMID 28818685].